Possible Homo sapiens genes, matched automatically to the figure's text: PLCB3, PLCG1, PLCB2, PLCZ1, PLCE1, PLCD4, PLCB4, NBPF3, CA1, PLCG2, PLCB1, PLCD3, PLCD1

Caption: Reality and hypothesis of the pathophysiological mechanisms of rotavirus and NSP4-mediated diarrhea. Rotavirus impairs activities of intestinal disaccharidases and Na+-solute symports coupled with water transport, contributing to massive loss of water into the intestinal lumen. NSP4 specifically inhibits SGLT1-mediated Na+-D-glucose symport activity. Rotavirus and/or NSP4 increases epithelial paracellular permeability, but the importance of this effect on fluid and electrolyte fluxes is difficult to evaluate. Loss of Cl- into the intestinal lumen is established by Cl-/H+ symport activity (AE2) causing Cl-reabsorption or Cl- secretion in villi (depending on the direction of the chloride electrochemical gradient resulting from rotavirus infection), but failing to stimulate Cl-transport in crypt. NSP4 has no direct, specific effect on either intestinal absorption or secretion of chloride. Net chloride secretion is regulated by a phospholipase C (PLC)-dependent calcium signaling pathway induced by NSP4. NSP4 is also secreted at the basal side of enterocytes, but its role in rotavirus disease remains to be defined. It has been proposed that NSP4 may exert both secretory and subsequent anti-secretory actions via IP3 and IP4 respectively, as did carbachol, hence limiting Cl- secretion. It has also been proposed that Ca2+ mobilization may trigger the release of different mediators (cytokines, amines..) which activate the nervous system in the intestinal wall, thereby stimulating Cl- secretion. The signs - and + indicate inhibition and activation, respectively. Further details in the text.
Paper: How do the rotavirus NSP4 and bacterial enterotoxins lead differently to diarrhea?. Mathie Lorrot, et al. Virol J. 2007;4:31-31. PMC1839081, Figure 1
Pathway figure: Reality and hypothesis of the pathophysiological mechanisms of rotavirus and NSP4-mediated diarrhea
